L-arginine biosynthesis in Salmonella typhimurium (strain LT2 / SGSC1412 / ATCC 700720)

Class: Amino-acid biosynthesis

Regulator: Arginine repressor, gene argR (STM3360), UniProt P0A1B3
  Location: Cytoplasm
  Function: Negatively controls the expression of the four operons of arginine biosynthesis in addition to the carAB operon. Predominantly interacts with A/T residues in ARG boxes.
  Evidence for the pathway: experimental (PMID:1583685)

Sub-pathway: L-ornithine from N(2)-acetyl-L-ornithine (linear)
Step 1 of 1: Acetylornithine deacetylase, gene argE (STM4120), UniProt Q8ZKL9, EC 3.5.1.16
  N(2)-acetyl-L-ornithine + H2O = L-ornithine + acetate [RHEA:15941]
  Cofactors: Zn(2+), Co(2+), glutathione
  Location: Cytoplasm
  Function: Catalyzes the hydrolysis of the amide bond of N(2)-acetylated L-amino acids. Cleaves the acetyl group from N-acetyl-L-ornithine to form L-ornithine, an intermediate in L-arginine biosynthesis pathway, and a branchpoint in the synthesis of polyamines.
  Evidence for the pathway: by sequence model

Sub-pathway: N(2)-acetyl-L-ornithine from L-glutamate
Step 1 of 4: Amino-acid acetyltransferase, gene argA (STM2992), UniProt Q8ZMB8, EC 2.3.1.1
  L-glutamate + acetyl-CoA = N-acetyl-L-glutamate + CoA + H(+) [RHEA:24292]
  Location: Cytoplasm
Step 2 of 4: Acetylglutamate kinase, gene argB (STM4122), UniProt P63557, EC 2.7.2.8
  N-acetyl-L-glutamate + ATP = N-acetyl-L-glutamyl 5-phosphate + ADP [RHEA:14629]
  Location: Cytoplasm
  Evidence for the pathway: by sequence model
Step 3 of 4: N-acetyl-gamma-glutamyl-phosphate reductase, gene argC (STM4121), UniProt Q8ZKL8, EC 1.2.1.38
  N-acetyl-L-glutamate 5-semialdehyde + phosphate + NADP(+) = N-acetyl-L-glutamyl 5-phosphate + NADPH + H(+) [RHEA:21588]
  Location: Cytoplasm
  Evidence for the pathway: by sequence model
Step 4 of 4: Acetylornithine/succinyldiaminopimelate aminotransferase, gene argD (STM3468), UniProt P40732, EC 2.6.1.11, 2.6.1.17
  N(2)-acetyl-L-ornithine + 2-oxoglutarate = N-acetyl-L-glutamate 5-semialdehyde + L-glutamate [RHEA:18049] PMID:17680699
  N-succinyl-(2S,6S)-2,6-diaminopimelate + 2-oxoglutarate = (S)-2-succinylamino-6-oxoheptanedioate + L-glutamate [RHEA:11960]
  Cofactors: pyridoxal 5'-phosphate
  Regulation: Inhibited by gabaculine (Gcn).
  Location: Cytoplasm
  Evidence for the pathway: curator inference (PMID:17680699)

Sub-pathway: carbamoyl phosphate from bicarbonate
Step 1 of 1: Carbamoyl phosphate synthase small chain, gene carA (STM0066), UniProt P14845, EC 6.3.5.5
  hydrogencarbonate + L-glutamine + 2 ATP + H2O = carbamoyl phosphate + L-glutamate + 2 ADP + phosphate + 2 H(+) [RHEA:18633]
  L-glutamine + H2O = L-glutamate + NH4(+) [RHEA:15889]
  Function: Small subunit of the glutamine-dependent carbamoyl phosphate synthetase (CPSase). CPSase catalyzes the formation of carbamoyl phosphate from the ammonia moiety of glutamine, carbonate, and phosphate donated by ATP, constituting the first step of 2 biosynthetic pathways, one leading to arginine and/or urea and the other to pyrimidine nucleotides. The small subunit (glutamine amidotransferase) binds and cleaves glutamine to supply the large subunit with the substrate ammonia.
  Evidence for the pathway: by sequence model
Step 1 of 1: Carbamoyl phosphate synthase large chain, gene carB (STM0067), UniProt P14846, EC 6.3.4.16, 6.3.5.5
  hydrogencarbonate + L-glutamine + 2 ATP + H2O = carbamoyl phosphate + L-glutamate + 2 ADP + phosphate + 2 H(+) [RHEA:18633]
  hydrogencarbonate + NH4(+) + 2 ATP = carbamoyl phosphate + 2 ADP + phosphate + 2 H(+) [RHEA:18029]
  Cofactors: Mg(2+), Mn(2+)
  Function: Large subunit of the glutamine-dependent carbamoyl phosphate synthetase (CPSase). CPSase catalyzes the formation of carbamoyl phosphate from the ammonia moiety of glutamine, carbonate, and phosphate donated by ATP, constituting the first step of 2 biosynthetic pathways, one leading to arginine and/or urea and the other to pyrimidine nucleotides. The large subunit (synthetase) binds the substrates ammonia (free or transferred from glutamine from the small subunit), hydrogencarbonate and ATP and carries out an ATP-coupled ligase reaction, activating hydrogencarbonate by forming carboxy phosphate which reacts with ammonia to form carbamoyl phosphate.
  Evidence for the pathway: by sequence model

Sub-pathway: L-arginine from L-ornithine and carbamoyl phosphate
Step 1 of 3: Ornithine carbamoyltransferase, gene argI (STM4469), UniProt Q08016, EC 2.1.3.3
  carbamoyl phosphate + L-ornithine = L-citrulline + phosphate + H(+) [RHEA:19513]
  Location: Cytoplasm
Step 2 of 3: Argininosuccinate synthase, gene argG (STM3290), UniProt Q8ZLT0, EC 6.3.4.5
  L-citrulline + L-aspartate + ATP = 2-(N(omega)-L-arginino)succinate + AMP + diphosphate + H(+) [RHEA:10932]
  Location: Cytoplasm
Step 3 of 3: Argininosuccinate lyase, gene argH (STM4123), UniProt Q8ZKL6, EC 4.3.2.1
  2-(N(omega)-L-arginino)succinate = fumarate + L-arginine [RHEA:24020]
  Location: Cytoplasm
  Evidence for the pathway: by sequence model
